CLTC (clathrin, heavy chain (Hc))
Signalling relations curated in SPIKE. Organism: Homo sapiens.

Upstream: ATG16L1 activates (+) CLTC by physical interaction. recruits Plasma membrane as source of membrane biogenesis [Ravikumar 2010, PMID 20639872]
Upstream: ATM regulates (effect not stated) CLTC by phosphorylation. Shelly
Interacts with: KIT [PMID 10477727]; ARMCX3 (IP) [PMID 16169070]; MCC (Y2H) [PMID 17145710, 17353931]; CHUK (Y2H) [PMID 14743216, 17145710]; MAP3K8 (Y2H) [PMID 17145710]; MPRIP [PMID 14743216]; PRKAB1 (Y2H) [PMID 17145710, 17353931]; PRKACA (Y2H) [PMID 20936779]; REL (Y2H) [PMID 17145710]; RELA (Y2H) [PMID 14743216, 17145710]; RELB (Y2H) [PMID 14743216, 17145710]; TRADD (Y2H) [PMID 14743216, 17145710]; WNK1 (Y2H) [PMID 20936779]; IKBKB (Y2H) [PMID 14743216, 17145710]; GGA1 [PMID 11301005]; GABARAPL1 [PMID 20562859]; MAP1LC3C [PMID 20562859]; CROT [PMID 14743216]; U2AF2 (IP) [PMID 16713569]; MAP3K7 (Y2H) [PMID 14743216, 17145710]; TANK (Y2H) [PMID 14743216, 17145710]; HGS (IP) [PMID 16713569]; HLA-C (Y2H) [PMID 17145710]; HLA-B (IP) [PMID 17353931]; HIP1 (Y2H) [PMID 15383276]
Interacts with: XRCC6 (IP) [PMID 15383276, 16713569]; BCR [PMID 15494376]; MYB (IP) [PMID 18548008]; FBLN2 (IP) [PMID 16713569]; TRAF2 (Y2H) [PMID 14743216, 17145710]; TNFRSF1A (Y2H) [PMID 14743216, 17145710]; TNFRSF1B (Y2H) [PMID 14743216, 17145710]; MAP1LC3A [PMID 20562859]; TFE3 (Y2H) [PMID 17145710, 17353931]; MAP3K3 (Y2H) [PMID 14743216, 17145710]; OCRL [PMID 16902405]; NFKB1 (IP) [PMID 14743216]; NFKB2 (Y2H) [PMID 14743216, 17145710]; NFKBIA (Y2H) [PMID 14743216, 17145710]; NFKBIB (Y2H) [PMID 14743216, 17145710]; NFKBIE (Y2H) [PMID 14743216, 17145710]; TNK2 [PMID 11799118]; YWHAZ [PMID 15161933]; IKBKG (Y2H) [PMID 14743216, 17145710]; MAP1LC3B [PMID 20562859]; PRIM1 [PMID 14743216]; GGA3 [PMID 11301005]; TAB2 (Y2H) [PMID 14743216, 17145710]; GGA2 [PMID 11301005]; GABARAP [PMID 20562859]
Interacts with: GABARAPL2 [PMID 20562859]; RIPK3 (Y2H) [PMID 14743216, 17145710]; DRAP1 (IP) [PMID 16713569]; IKBKE (Y2H) [PMID 14743216, 17145710, 17353931]; NDRG1 (Y2H) [PMID 17145710, 17220478]